Possible Homo sapiens genes, matched automatically to the figure's text: MTG1, EMP2, NT5C2, IMPA1, BRAP, APRT, MFAP1, WDTC1, ATP8A2

Caption: Altered metabolites and metabolic pathways observed in AD patients. (A) The purine metabolism pathway. (B) The phenylalanine metabolism pathway. Differentially abundant metabolites are shaded in red or blue. Red represents elevation compared with the HV group, and blue indicates a decrease compared with the HV group. The black arrow represents molecular interaction or relation. The blue arrow indicates the link to/from another KEGG pathway map
Paper: Multi-omics analyses reveal interactions between the skin microbiota and skin metabolites in atopic dermatitis. Kaikai Huang, et al. Front Microbiol. 2024;15(NA). PMC10978668, F5
Pathway figure: Altered metabolites and metabolic pathways observed in AD patients
